2-Deoxy-D-gluconate (cpd01795) in ModelSEED biochemistry

formula C6H11O6, charge -1, mass 179.0; SMILES O=C([O-])C[C@@H](O)[C@H](O)[C@H](O)CO; InChIKey PALQXFMLVVWXFD-KODRXGBYSA-M

Synonyms: (3R,4S,5R)-3,4,5,6-tetrahydroxyhexanoate; 2-deoxy-D-arabino-hexonate; 2-deoxy-D-gluconate anion; 2-deoxy-D-gluconic acid; 2-deoxygluconate; 2-deoxygluconic acid; D-arabino-Hexonic acid, 2-deoxy-; de-O-gluconate

KEGG C02782; MetaCyc DE-O-GLUCONATE; ChEBI 57653; BiGG 2dglcn

Formed in:
- H2O + 2-deoxy-D-glucono-1,5-lactone => H+ + 2-Deoxy-D-gluconate (rxn42785)
Consumed in:
- NAD + 2-Deoxy-D-gluconate <=> NADH + H+ + 3-Dehydro-2-deoxy-D-gluconate (rxn02842, EC 1.1.1.125)